A mathematical model (cellular organisms)

Compartments: compartment (size 1) GO:0005623

Species
- MKKK: symbol species_0; initial 1000; UniProt P04049 RAF1
- MKKK_P: symbol species_1; initial 0; UniProt P04049 RAF1; KEGG C00562
- MKK: symbol species_2; initial 4000; UniProt Q02750 MAP2K1
- MKK_P: symbol species_3; initial 0; UniProt Q02750 MAP2K1; KEGG C00562
- MKK_PP: symbol species_4; initial 0; UniProt Q02750 MAP2K1; KEGG C00562
- M: symbol species_5; initial 1000; UniProt P28482 MAPK1
- M_P: symbol species_6; initial 0; UniProt P28482 MAPK1; KEGG C00562
- M_PP: symbol species_7; initial 0; UniProt P28482 MAPK1; KEGG C00562
- P1: symbol species_8; initial 100; UniProt P51452 DUSP3
- P2: symbol species_9; initial 500; UniProt P51452 DUSP3
- P3: symbol species_10; initial 500; UniProt P51452 DUSP3
- M_PP_n: symbol species_11; initial 0; UniProt P28482 MAPK1; KEGG C00562; GO:0005634
- PreP3_mRNA: symbol species_12; initial 0; UniProt P51452 DUSP3; GO:0005634
- P3mRNA: symbol species_13; initial 0; UniProt P51452 DUSP3; GO:0005634
- P3_c: symbol species_14; initial 0; UniProt P51452 DUSP3; GO:0005737
- pP3_c: symbol species_15; initial 0
- M_n: symbol species_16; initial 0; UniProt P28482 MAPK1; GO:0005634
- M_P_n: symbol species_17; initial 0; UniProt P28482 MAPK1; KEGG C00562; GO:0005634
- P3_n: symbol species_18; initial 0; UniProt P51452 DUSP3; GO:0005634

Reactions
1. 1: MKKK => MKKK_P
   modifiers: M_PP (lowers the rate), MKKK
   rate = compartment_0 * function_4_1_1(K1, KI, V1, species_0, species_7)
   with K1 = 20, KI = 9, V1 = 2.5
   GO:0016310
2. 3: MKK => MKK_P
   modifiers: MKKK_P (raises the rate), MKK_P, M_PP (raises the rate), MKK
   rate = compartment_0 * function_4_3_1(A, K3, Ka, k3, species_1, species_2, species_3, species_7)
   with A = 10, K3 = 20, Ka = 500, k3 = 0.1
   GO:0016310
3. 4: MKK_P => MKK_PP
   modifiers: MKKK_P (raises the rate), MKK (lowers the rate), M_PP (raises the rate), MKK_P
   rate = compartment_0 * function_4_4_1(A, K4, Ka, k4, species_1, species_2, species_3, species_7)
   with A = 10, K4 = 20, Ka = 500, k4 = 0.1
   GO:0016310
4. 7: M => M_P
   modifiers: MKK_PP (raises the rate), M_P, M
   rate = compartment_0 * function_4_7_1(K7, k7, species_4, species_5, species_6)
   with K7 = 20, k7 = 0.1
   GO:0016310
5. 8: M_P => M_PP
   modifiers: MKK_PP (raises the rate), M (lowers the rate), M_P
   rate = compartment_0 * function_4_8_1(K8, k8, species_4, species_5, species_6)
   with K8 = 20, k8 = 0.1
   GO:0016310
6. 2: MKKK_P => MKKK
   modifiers: P1 (raises the rate), MKKK_P
   rate = compartment_0 * function_4_2_1(K2, k2, species_1, species_8)
   with K2 = 200, k2 = 0.025
   GO:0016311
7. 5: MKK_PP => MKK_P
   modifiers: P2 (raises the rate), MKK_P, MKK_PP
   rate = compartment_0 * function_4_5_1(K5, k5, species_3, species_4, species_9)
   with K5 = 200, k5 = 0.1
   GO:0016311
8. 6: MKK_P => MKK
   modifiers: P2 (raises the rate), MKK_PP (lowers the rate), MKK_P
   rate = compartment_0 * function_4_6_1(K6, k6, species_3, species_4, species_9)
   with K6 = 200, k6 = 0.1
   GO:0016311
9. 9: M_PP => M_P
   modifiers: P3 (raises the rate), M_P, M, M_PP
   rate = compartment_0 * function_4_9_1(K9, k9, species_10, species_6, species_7)
   with K9 = 200, k9 = 0.1
   GO:0016311
10. 10: M_P => M
   modifiers: P3 (raises the rate), M_PP (lowers the rate), M, M_P
   rate = compartment_0 * function_4_10_1(K10, k10, species_10, species_6, species_7)
   with K10 = 200, k10 = 0.1
   GO:0016311
11. 11: M_PP <=> M_PP_n
   modifiers: M_PP, M_PP_n
   rate = compartment_0 * function_1(k11f, species_7, k11b, species_11)
   with k11f = 10.34, k11b = 2.86
   GO:0051169
12. 12: (nothing) => PreP3_mRNA
   modifiers: M_PP_n (raises the rate)
   rate = compartment_0 * function_2(V12, n12, K12, species_11)
   with V12 = 29.24, n12 = 3.97, K12 = 169
   GO:0009299
13. 13: PreP3_mRNA => P3mRNA
   modifiers: PreP3_mRNA
   rate = compartment_0 * k1 * species_12
   with k1 = 0.022
   GO:0006397
14. 14: P3mRNA => (nothing)
   modifiers: P3mRNA
   rate = compartment_0 * k1 * species_13
   with k1 = 0.0078
   GO:0006406
15. 15: (nothing) => P3_c
   modifiers: P3mRNA (raises the rate)
   rate = compartment_0 * function_3(k15, species_13)
   with k15 = 0.0012
   GO:0002181
16. 17: P3_c => (nothing)
   modifiers: P3_c
   rate = compartment_0 * k1 * species_14
   with k1 = 0.00025
   GO:0051169
17. 19: M <=> M_n
   modifiers: M, M_n
   rate = compartment_0 * (k1 * species_5 - k2 * species_16)
   with k1 = 10.34, k2 = 2.86
   GO:0051169
18. 20: M_P <=> M_P_n
   modifiers: M_P, M_P_n
   rate = compartment_0 * (k1 * species_6 - k2 * species_17)
   with k1 = 10.34, k2 = 2.86
   GO:0051169
19. 16: P3_c <=> P3_n
   modifiers: P3_c, P3_n
   rate = compartment_0 * (k1 * species_14 - k2 * species_18)
   with k1 = 22.56, k2 = 15.4
   GO:0051169
20. 21: M_PP_n => M_P_n
   modifiers: M_P_n, P3_n (raises the rate), M_PP_n
   rate = compartment_0 * function_4(species_11, species_17, species_18, k21, K21, K21i)
   with k21 = 0.68, K21 = 10300, K21i = 87
   GO:0016311
21. 22: M_P_n => M_n
   modifiers: P3_n (raises the rate), M_PP_n (lowers the rate), M_P_n
   rate = compartment_0 * function_5(species_18, species_17, species_11, k22, K22, K22i)
   with k22 = 0.31, K22 = 87, K22i = 10300
   GO:0016311
22. 18: P3_n => (nothing)
   modifiers: P3_n
   rate = compartment_0 * k1 * species_18
   with k1 = 0.00025
   GO:0006406

Functions
- function_4_1_1(K1, KI, V1, species_0, species_7) = V1 * species_0 / K1 / ((1 + species_0 / K1) * (1 + species_7 / KI))
- function_4_3_1(A, K3, Ka, k3, species_1, species_2, species_3, species_7) = k3 * species_1 * species_2 / K3 / (1 + species_2 / K3 + species_3 / K3) * (1 + A * species_7 / Ka) / (1 + species_7 / Ka)
- function_4_4_1(A, K4, Ka, k4, species_1, species_2, species_3, species_7) = k4 * species_1 * species_3 / K4 / (1 + species_3 / K4 + species_2 / K4) * (1 + A * species_7 / Ka) / (1 + species_7 / Ka)
- function_4_7_1(K7, k7, species_4, species_5, species_6) = k7 * species_4 * species_5 / K7 / (1 + species_5 / K7 + species_6 / K7)
- function_4_8_1(K8, k8, species_4, species_5, species_6) = k8 * species_4 * species_6 / K8 / (1 + species_5 / K8 + species_6 / K8)
- function_4_2_1(K2, k2, species_1, species_8) = k2 * species_8 * species_1 / K2 / (1 + species_1 / K2)
- function_4_5_1(K5, k5, species_3, species_4, species_9) = k5 * species_9 * species_4 / K5 / (1 + species_4 / K5 + species_3 / K5)
- function_4_6_1(K6, k6, species_3, species_4, species_9) = k6 * species_9 * species_3 / K6 / (1 + species_4 / K6 + species_3 / K6)
- function_4_9_1(K9, k9, species_10, species_6, species_7) = k9 * species_10 * species_7 / K9 / (1 + species_7 / K9 + species_6 / K9)
- function_4_10_1(K10, k10, species_10, species_6, species_7) = k10 * species_10 * species_6 / K10 / (1 + species_7 / K10 + species_6 / K10)
- function_1(k11f, ppERK_c, k11b, ppERK_n) = k11f * ppERK_c - k11b * ppERK_n
- function_2(V12, n12, K12, M_PP_n) = V12 * M_PP_n^n12 / (K12^n12 + M_PP_n^n12)
- function_3(k15, P3mRNA) = k15 * P3mRNA
- function_4(M_PP_n, M_P_n, P3_n, k21, K21, K21i) = k21 * P3_n * M_PP_n / K21 / (1 + M_PP_n / K21 + M_P_n / K21i)
- function_5(P3_n, M_P_n, M_PP_n, k22, K22, K22i) = k22 * P3_n * M_P_n / K22 / (1 + M_P_n / K22 + M_PP_n / K22i)

This is Sarma2012 - Oscillations in MAPK cascade (S1n) (BioModels BIOMD0000000443).

Organism: cellular organisms
Publication: PMID 22694947
Annotated as: GO:0000165

Sarma2012 - Oscillations in MAPK cascade (S1n)
Two plausible designs (S1 and S2) of coupled positive and negative feedback loops of MAPK cascade has been described in this paper. Further these models were extended to S1n and S2n, to incorporate the nuclear-cytoplasmic translocation of the MK layer components of the cascade. This model corresponds to model S1n that comprises negative feedback from MK-PP to MKKK-P layer coupled to positive feedback from MK-PP to MKK-PP layer, with the inclusion of nuclear-cytoplasmic translocation.
This model is described in the article:
Oscillations in MAPK cascade triggered by two distinct designs of coupled positive and negative feedback loops.
Sarma U, Ghosh I.
BMC Res Notes. 2012 Jun 13;5:287.
Abstract:
BACKGROUND:
Feedback loops, both positive and negative are embedded in the Mitogen Activated Protein Kinase (MAPK) cascade. In the three layer MAPK cascade, both feedback loops originate from the terminal layer and their sites of action are either of the two upstream layers. Recent studies have shown that the cascade uses coupled positive and negative feedback loops in generating oscillations. Two plausible designs of coupled positive and negative feedback loops can be elucidated from the literature; in one design the positive feedback precedes the negative feedback in the direction of signal flow and vice-versa in another. But it remains unexplored how the two designs contribute towards triggering oscillations in MAPK cascade. Thus it is also not known how amplitude, frequency, robustness or nature (analogous/digital) of the oscillations would be shaped by these two designs.
RESULTS:
We built two models of MAPK cascade that exhibited oscillations as function of two underlying designs of coupled positive and negative feedback loops. Frequency, amplitude and nature (digital/analogous) of oscillations were found to be differentially determined by each design. It was observed that the positive feedback emerging from an oscillating MAPK cascade and functional in an external signal processing module can trigger oscillations in the target module, provided that the target module satisfy certain parametric requirements. The augmentation of the two models was done to incorporate the nuclear-cytoplasmic shuttling of cascade components followed by induction of a nuclear phosphatase. It revealed that the fate of oscillations in the MAPK cascade is governed by the feedback designs. Oscillations were unaffected due to nuclear compartmentalization owing to one design but were completely abolished in the other case.
CONCLUSION:
The MAPK cascade can utilize two distinct designs of coupled positive and negative feedback loops to trigger oscillations. The amplitude, frequency and robustness of the oscillations in presence or absence of nuclear compartmentalization were differentially determined by two designs of coupled positive and negative feedback loops. A positive feedback from an oscillating MAPK cascade was shown to induce oscillations in an external signal processing module, uncovering a novel regulatory aspect of MAPK signal processing.